Organism: Homo sapiens
Location: Cytoplasm
General function: Involved in ARF guanyl-nucleotide exchange factor activity
Specific function: Acts as a guanine nucleotide exchange factor (GEF) for ARF1
Domains: Sec7 (PF01369)

Associated metabolites
Guanosine triphosphate; Guanosine diphosphate; Guanosine monophosphate

Gene Ontology
Component: cell part; intracellular
Function: arf guanyl-nucleotide exchange factor activity; small gtpase regulator activity; enzyme regulator activity; gtpase regulator activity; nucleoside-triphosphatase regulator activity
Process: biological regulation; regulation of cellular process; regulation of biological process; regulation of arf protein signal transduction; regulation of small gtpase mediated signal transduction; regulation of ras protein signal transduction; regulation of cell communication; regulation of signal transduction

References
PMID 14702039, PMID 15489334, PMID 16541075, PMID 10470851, PMID 17981261

Protein: IQ motif and SEC7 domain-containing protein 3 (gene IQSEC3, UniProt Q9UPP2, HMDBP11503, locus 12p13.33)